Equation: theophylline + NADH + O2 + H(+) = 3-methylxanthine + formaldehyde + NAD(+) + H2O
Left side:
- theophylline: CHEBI:28177; formula C7H8N4O2, charge 0; SMILES Cn1c(=O)c2[nH]cnc2n(C)c1=O
- NADH [NADH(2−)]: CHEBI:57945; formula C21H27N7O14P2, charge -2; SMILES NC(=O)C1=CN([C@@H]2O[C@H](COP(=O)([O-])OP(=O)([O-])OC[C@H]3O[C@@H](n4cnc5c(N)ncnc54)[C@H](O)[C@@H]3O)[C@@H](O)[C@H]2O)C=CC1
- O2 [dioxygen]: CHEBI:15379; formula O2, charge 0; SMILES O=O
- H(+) [hydron]: CHEBI:15378; formula H, charge 1; SMILES [H+]
Right side:
- 3-methylxanthine [3-methyl-7H-xanthine]: CHEBI:62208; formula C6H6N4O2, charge 0; SMILES Cn1c(=O)[nH]c(=O)c2[nH]cnc21
- formaldehyde: CHEBI:16842; formula CH2O, charge 0; SMILES C=O
- NAD(+) [NAD(1−)]: CHEBI:57540; formula C21H26N7O14P2, charge -1; SMILES NC(=O)c1ccc[n+]([C@@H]2O[C@H](COP(=O)([O-])OP(=O)([O-])OC[C@H]3O[C@@H](n4cnc5c(N)ncnc54)[C@H](O)[C@@H]3O)[C@@H](O)[C@H]2O)c1
- H2O [water]: CHEBI:15377; formula H2O, charge 0; SMILES O
Reaction SMILES (left to right): CN1C(=O)C2=C(N=CN2)N(C)C1=O.NC(=O)C1=CN([C@@H]2O[C@H](COP(=O)([O-])OP(=O)([O-])OC[C@H]3O[C@@H](N4C=NC5=C4N=CN=C5N)[C@H](O)[C@@H]3O)[C@@H](O)[C@H]2O)C=CC1.O=O.[H+]>>CN1C(=O)NC(=O)C2=C1N=CN2.[H]C([H])=O.NC(=O)C1=CC=C[N+]([C@@H]2O[C@H](COP(=O)([O-])OP(=O)([O-])OC[C@H]3O[C@@H](N4C=NC5=C4N=CN=C5N)[C@H](O)[C@@H]3O)[C@@H](O)[C@H]2O)=C1.[H]O[H]
Status: approved, chemically balanced.

Enzymes curated in Swiss-Prot (1 proteins, 1 organisms):
- Pseudomonas putida (Arthrobacter siderocapsulatus): ndmA (H9N289; experimental; PMID:22328667)

Literature: PMID:22328667, PMID:20966097

Enzyme classification: EC 1.14.13.178, methylxanthine N(1)-demethylase
Cross-references: MetaCyc RXN-13108; KEGG R07973
Rhea entry RHEA:36279.
